Text mining of the figure suggests these Homo sapiens genes: EGFR, GNAQ, ARRB2, SRC, MIR4740, SYNGR2, MIR1269A, PGR

Caption: In silico analysis indicating an inhibitory effect of Ambrisentan on PAR2 signaling pathway. We applied QIAGEN’s Ingenuity Pathway Analysis (IPA, QIAGEN Redwood City, www.qiagen.com/ingenuity) tool to perform an in silico analysis of the effect of ETAR inhibition by Ambrisentan on PAR2 signaling. Molecules in red are predicted to be affected by Ambrisentan inhibition. Direct and indirect interactions are shown by solid and dashed lines, respectively.
Paper: Ambrisentan, an endothelin receptor type A-selective antagonist, inhibits cancer cell migration, invasion, and metastasis. Lucy Kappes, et al. Sci Rep. 2020;10:15931. PMC7522204, F5
Pathway figure: In silico analysis indicating an inhibitory effect of Ambrisentan on PAR2 signaling pathway
